MNXR171311: reaction in the MetaNetX namespace

Reaction: (-)-dehydrodiconiferyl alcohol + H(+) + NADPH = NADP(+) + (S)-isodihydrodehydrodiconiferyl alcohol
Mass and charge balanced.

The same reaction in each source database:
- Rhea 59440: (-)-dehydrodiconiferyl alcohol + NADPH + H(+) = (S)-isodihydrodehydrodiconiferyl alcohol + NADP(+)
